Reaction: Malonyl-CoA + 4'''-Demalonylsalvianin <-> Coenzyme A + Salvianin (SABIO-RK)

Salvia splendens: pelargonidin 3-O-(6-caffeoylglucoside) 5-O-(6-O-malonylglucoside) 4'''-malonyltransferase (EC 2.3.1.214), Q6TXD2. Source: Identification and characterization of a novel anthocyanin malonyltransferase from scarlet sage (Salvia splendens) flowers: an enzyme that is phylogenetically separated from other anthocyanin acyltransferases (PMID 15165190).
  4'''-Demalonylsalvianin + Malonyl-CoA => Coenzyme A + Salvianin; tissue flower; pH 7, 30 °C; kcat/Km(Malonyl-CoA) 7.97e+04 M^-1 s^-1, kcat 0.55 ± 0.07 s^-1, kcat/Km(4'''-Demalonylsalvianin) 1.07e+04 M^-1 s^-1, concentration(4'''-Demalonylsalvianin) 0 to 0.00012 M, Km(Malonyl-CoA) 6.9e-06 ± 1.4e-06 M, Km(4'''-Demalonylsalvianin) 5.13e-05 ± 1.3e-05 M, concentration(Malonyl-CoA) 0 to 6e-05 M
  4'''-Demalonylsalvianin + Malonyl-CoA => Salvianin + Coenzyme A; tissue flower; recombinant; pH 7, 30 °C; concentration(4'''-Demalonylsalvianin) 0 to 0.00012 M, Km(4'''-Demalonylsalvianin) 5.63e-05 ± 9.4e-06 M, concentration(Malonyl-CoA) 0 to 6e-05 M, kcat 0.76 ± 0.08 s^-1, kcat/Km(Malonyl-CoA) 1.65e+05 M^-1 s^-1, Km(Malonyl-CoA) 4.6e-06 ± 6e-07 M, kcat/Km(4'''-Demalonylsalvianin) 1.35e+04 M^-1 s^-1